Leucodelphinidin (cpd03506) in ModelSEED biochemistry

formula C15H14O8, charge 0, mass 322.0; SMILES Oc1cc(O)c2c(c1)O[C@H](c1cc(O)c(O)c(O)c1)[C@@H](O)[C@H]2O; InChIKey ZEACOKJOQLAYTD-SOUVJXGZSA-N

Synonyms: (2R,3S,4S)-leucodelfinidin; (2R,3S,4S)-leucodelphinidin; (2R,3S,4S)-leucoefdin; leucodelfinidin; leucoefdin

KEGG C05909; MetaCyc CPD-7088

Consumed in:
- O2 + 2-Oxoglutarate + Leucodelphinidin => 2 H2O + CO2 + Succinate + H+ + Ephdine (rxn03412, EC 1.14.11.-, 1.14.11.19)
- NADP + Leucodelphinidin <=> NADPH + H+ + Ampelopsin (rxn03413, EC 1.1.1.219)
- NADPH + H+ + Leucodelphinidin => H2O + NADP + (+)-Gallocatechin (rxn04388, EC 1.17.1.3)
- 28 O2 + 28 2-Oxoglutarate + 32 Leucodelphinidin => 28 H2O + 28 CO2 + 43 Succinate + 80 H+ + 28 Ephdine (rxn31466)